E3 ubiquitin ligases in the signaling pathways
Targeting E3 ubiquitin ligases: a new frontier in idiopathic pulmonary fibrosis treatment. Kun Zhang, et al. Front Immunol. 2025;16(NA). PMC12399401, F3

E3 ubiquitin ligases in the signaling pathways. E3 ubiquitin ligase play roles in (Left) the Wnt/β-catenin signaling pathway, (Right) the TGF-β/Smad signaling pathway

Possible Homo sapiens genes, matched automatically to the figure's text: NEDD4L, CTNNB1, SKP2, SMURF1, SMURF2, STUB1, SMAD2, FBXW7, SMAD4
